The anti-apoptotic action of MSCs in the hepatocyte–MSC co-cultures
The Crosstalk between Mesenchymal Stromal/Stem Cells and Hepatocytes in Homeostasis and under Stress. Irina V. Kholodenko, et al. Int J Mol Sci. 2023 Oct;24(20). PMC10607347, F3

Mechanisms of the anti-apoptotic action of MSCs in the hepatocyte–MSC co-cultures. MSCs inhibit stress-induced apoptosis and cell cycle arrest in hepatocytes through the secretion of the hepatotrophic factors IL-6, HGF, and PGE2, as well as through the production of the miRNA-loaded exosomes. In stressed hepatocytes, MSCs downregulate the expression of the proapoptotic proteins Bax, cleaved caspase 3, and BID and upregulate the expression of the anti-apoptotic protein Bcl-2. MSC-produced PGE2 activates two interconnected signaling pathways involved in liver regeneration. YAP activation is mediated through p-CREB and leads to the suppression of PTEN by miR-29a-3p and subsequent activation of mTOR signaling, ultimately leading to the inhibition of apoptosis and an increase in hepatocyte proliferation. MSCs reduce the miR143 level in hepatocytes subjected to oxidative stress and, accordingly, increase the levels of HK2 and ADRB1. This results in decreased oxidative phosphorylation and a switch to glycolysis, ultimately leading to hepatocyte proliferation and protection from apoptosis. MSCs attenuate damage caused by oxidative stress in hepatocytes by inhibiting miR-486-5p, upregulating PIM1, and blocking TGF-β/Smad signaling. MSCs activate PTEN/AKT signaling pathway in damaged hepatocytes by upregulating miR-20a-5p, thus enhancing their proliferation. MSC-derived exosomal miR-124 promoted liver regeneration by enhancing hepatocyte proliferation through the downregulation of Foxg1. IL-6—interleukin-6; HGF—hepatocyte growth factor; PGE2—prostaglandin E2; YAP—Yes-associated protein; p-CREB—p-cAMP-responsive element binding protein; PTEN—phosphatase and tensin homolog; mTOR—mammalian target of rapamycin; HK2—hexokinase 2; ADRB1—beta-1-adrenergic receptor; PIM1—proviral integration site for Moloney murine leukemia virus kinase 1; TGF-β—transforming growth factor-β.

Possible Homo sapiens genes, matched automatically to the figure's text: BAX, BID, HK2, PIM1, PTEN, MTOR, HGF, MSC
